Pathway figure: Pathway components necessary for the synthesis of the essential amino acids were lost in animals
Paper: Gene family innovation, conservation and loss on the animal stem lineage. Daniel J Richter, et al. eLife. 2018;7:e34226. PMC6040629, SF2_7

Caption: These include the pathways for leucine, valine, isoleucine, histidine, lysine, threonine, tryptophan, phenylalanine and methionine, which were all more complete in the Urchoanozoan than in the Urmetazoan. Green: pathway components present in the Urchoanozoan and the Urmetazoan. Purple: pathway components present in the Urchoanozoan but absent from the Urmetazoan.
